A KEGG ortholog group

Functional classification:
KEGG Orthology (KO) > Not Included in Pathway or Brite > Unclassified: genetic information processing > Viral proteins

The ortholog described above: Xanthomonas phage minor coat protein
KEGG ortholog K27026
Symbol: gp04
